Pathway: N(7)-methylguanine-tRNA biosynthesis
Organism: Azorhizobium caulinodans (strain ATCC 43989 / DSM 5975 / JCM 20966 / LMG 6465 / NBRC 14845 / NCIMB 13405 / ORS 571)

Class: tRNA modification

Member: tRNA (guanine-N(7)-)-methyltransferase, gene trmB (AZC_0015), UniProt A8IG13, EC 2.1.1.33
  guanosine(46) in tRNA + S-adenosyl-L-methionine = N(7)-methylguanosine(46) in tRNA + S-adenosyl-L-homocysteine [RHEA:42708]
  Function: Catalyzes the formation of N(7)-methylguanine at position 46 (m7G46) in tRNA.
  Evidence for the pathway: by sequence model
